# SIN3B
Organism: Homo sapiens
Identifier: O75182
Protein name: Paired amphipathic helix protein Sin3b

Regulation collected from pathway and interaction resources:
MYT1L (Myelin transcription factor 1-like protein) activates SIN3B [SIGNOR; PMID 28379941]
RNF220 (E3 ubiquitin-protein ligase RNF220) inhibits SIN3B [SIGNOR; PMID 20170641]
Binding partners, no direction known: HDAC1 [HINT, HPRD, Wang; PMID 23752268, 24951594, 26496610, 33961781, 35271311, 11959842]; HDAC2 [HINT, SPIKE, Wang; PMID 16464847, 21258344, 37137925, 17145710]; MAD1L1 [HINT, HPRD, SPIKE; PMID 11101889, 11370785, 16713569]; MYC [IntAct, Lit-BM-17; PMID 24951594]; RBBP7 [HINT, Wang; PMID 26496610, 33961781]; REST [HINT, HPRD; PMID 10570134, 33652591]; SAP30 [HINT, Wang; PMID 26496610, 33961781]; SIN3A [HINT, Wang; PMID 26496610, 33961781]; SUDS3 [HINT, Lit-BM-17; PMID 11909966, 33961781, 26186194]; ZBTB16 [HPRD, Lit-BM-17, SPIKE; PMID 9627120]

Intercellular roles and location: intracellular